Pathway of BRL3 signaling
Linking Brassinosteroid and ABA Signaling in the Context of Stress Acclimation. Victor P. Bulgakov, et al. Int J Mol Sci. 2020 Jul;21(14):5108. PMC7404222, F1

The pathway of BRL3 signaling. Brassinosteroid receptors BRL1, BRL3, and BRI1/BAK1 trigger the BR signaling pathway (proteins of the BR signaling system are shown in gray). BRL2 is not connected to this system. Solid lines represent protein–protein interactions presented in PAIR, IntAct, and BioGRID, and dashed lines represent possible interactions taken from STRING. Dotted lines represent transcriptional regulation. Green lines indicate signaling in the module BRL3 → BSK1/3 → BSU1 ―‖ BIN2. BIN2 regulates expression of BZR1 and BES1. BIN2 regulates drought tolerance directly by activating RD26, indirectly via BZR1-DREB1B and SnRK2.2/2.3-ABF2-DREB2A pathways. BIN2 also interacts with ICE1, implementing time-dependent regulation of the SnRK2.6/OST1-HOS1-ICE1 cold signaling module. Finally, BIN2 activates ABI5, an important concentrator of ABA signals. Red protein labels indicate that these proteins are involved in stress memory generation. These interactions were visualized using the program Cytoscape as described previously []. The data loaded into the program were obtained from PAIR version 3.3 [http://www.cls.zju.edu.cn/pair/]. The protein–protein interactions presented in PAIR were supplemented with data from BioGRID [http://thebiogrid.org/], UniProtKB [https://www.uniprot.org/], TAIR [https://www.arabidopsis.org/], IntAct [https://www.ebi.ac.uk/intact/interactors/], and STRING [https://string-db.org/] databases. Abbreviations: ABI1/3/5, ABA insensitive 1/3/5; ABF2, abscisic acid responsive elements-binding factor 2; BAK1, BRI1-associated receptor serine/threonine kinase; BES1, brassinazole-resistant 2; BIN2, brassinosteroid insensitive 2; BRI1, brassinosteroid insensitive 1; BRL1/2/3, serine/threonine-protein kinase BRI1-like 1/2/3; BSK1/3, BR-signaling kinases 1 and 3; BSU1, BRI1 suppressor 1; BZR1, brassinazole-resistant 1; CDPK6 and CPK32, calcium-dependent protein kinases; DREB1B,1C,2A, dehydration-responsive element-binding proteins; FCA, flowering time control protein; FLC, flowering locus C; FLS2, LRR receptor-like serine/threonine-protein kinase; GSK1, shaggy-related protein kinase iota; HDA19, histone deacetylase 19; HOS1, E3 ubiquitin-protein ligase HOS1; HSFs, heat shock factors; ICE1, inducer of CBP expression 1; RD26, NAC transcription factor; TPL, TOPLESS; SnRK2.2/2.3, SNF1-related protein kinases 2.2 and 2.3; VHA-A2, vacuolar proton ATPase.

Candidate Homo sapiens genes, from OCR of the figure and alias matching: ICE1, ABI1, BIN2, IFITM5, BAK1, ABI3
